Pathway: glycine biosynthesis
Organism: Vibrio vulnificus (strain YJ016)

Class: Amino-acid biosynthesis

Sub-pathway: glycine from L-serine
Step 1 of 1: Serine hydroxymethyltransferase 1, gene glyA1 (VV0898), UniProt Q7MN19, EC 2.1.2.1
  (6R)-5,10-methylene-5,6,7,8-tetrahydrofolate + glycine + H2O = (6S)-5,6,7,8-tetrahydrofolate + L-serine [RHEA:15481]
  Cofactors: pyridoxal 5'-phosphate
  Location: Cytoplasm
  Function: Catalyzes the reversible interconversion of serine and glycine with tetrahydrofolate (THF) serving as the one-carbon carrier. This reaction serves as the major source of one-carbon groups required for the biosynthesis of purines, thymidylate, methionine, and other important biomolecules. Also exhibits THF-independent aldolase activity toward beta-hydroxyamino acids, producing glycine and aldehydes, via a retro-aldol mechanism.
  Evidence for the pathway: by sequence model
Step 1 of 1: Serine hydroxymethyltransferase 2, gene glyA2 (VVA0693), UniProt Q7MEH7, EC 2.1.2.1
  (6R)-5,10-methylene-5,6,7,8-tetrahydrofolate + glycine + H2O = (6S)-5,6,7,8-tetrahydrofolate + L-serine [RHEA:15481]
  Cofactors: pyridoxal 5'-phosphate
  Location: Cytoplasm
  Evidence for the pathway: by sequence model
